Strand asymmetries in nick repair.A nick can be repaired by homologous SSOs complementary to either the nicked (cN) or intact (cI) strand
Initiation of homologous recombination at DNA nicks. Nancy Maizels, et al. Nucleic Acids Res. 2018 Aug 21;46(14):6962-6973. PMC6101574, F4

Strand asymmetries in nick repair.A nick can be repaired by homologous SSOs complementary to either the nicked (cN) or intact (cI) strand. In repair via the cN pathway, the 3′ end of the nicked target primes new DNA synthesis using the annealed donor as template, transferring sequence exclusively in one direction. In contrast, in repair via the cI pathway, sequences on both sides of the nick may undergo conversion (,). Note that heteroduplex DNA is formed in both pathways. The heteroduplex can be corrected by mismatch repair (MMR) or persist and be replicated and then segregated at the next cell division.
